An enzyme

Reaction
  GDP + H2O = GMP + phosphate

Reactions in KEGG
  GDP + H2O <=> GMP + Orthophosphate (R00328)

Substrates
  GDP; H2O

Products
  GMP; phosphate

This enzyme is guanosine-diphosphatase.
EC 3.6.1.42
Class: Hydrolases > Acting on acid anhydrides > In phosphorus-containing anhydrides
Systematic name: GDP phosphohydrolase
Also called: GDPase

Comment
  Also acts on UDP but not on other nucleoside diphosphates and triphosphates.

Orthologs
  guanosine-diphosphatase (K01526): budding yeast GDA1

History
  EC 3.6.1.42 created 1989

References
  Raychaudhuri P et al. Purification and characterization of a guanosine diphosphatase activity from calf liver microsomal salt wash proteins. J Biol Chem 260:8306-11 (1985) PMID:2989286
